EC 2.3.1.123: dolichol O-acyltransferase (BRENDA)
Reaction: palmitoyl-CoA + dolichol = CoA + dolichyl palmitate
Class: Transferases > Acyltransferases > Transferring groups other than aminoacyl groups
Synonyms: acyl-CoA:dolichol acyltransferase, acyltransferase, dolichol

Protein:
- male; Rattus norvegicus [Tollbom 1988]

Natural substrates and products:
- esterfication may play a role in targeting the lipid from the endoplasmic reticulum to lysosomes; Rattus norvegicus [Tollbom 1988]
- acetyl-CoA + dolichol -> CoA + dolichyl acetate; Rattus norvegicus [Tollbom 1988]
- arachidonoyl-CoA + dolichol -> CoA + dolichyl arachidonate; Rattus norvegicus [Tollbom 1988]
- myristoyl-CoA + dolichol -> CoA + dolichyl myristate; Rattus norvegicus [Tollbom 1988]
- oleoyl-CoA + dolichol -> CoA + dolichyl oleate; Rattus norvegicus [Tollbom 1988]
- palmitoyl-CoA + dolichol -> CoA + dolichyl palmitate; Rattus norvegicus [Tollbom 1988]
- stearoyl-CoA + dolichol -> CoA + dolichyl stearate; Rattus norvegicus [Tollbom 1988]

Substrates and products:
- alpha-saturated dolichols are acylated more rapidly than alpha-unsaturated analogues; Rattus norvegicus [Tollbom 1988]
- acetyl-CoA + dolichol -> CoA + dolichyl acetate (30% of activity compared to palmitoyl-CoA); Rattus norvegicus [Tollbom 1988]
- arachidonoyl-CoA + dolichol -> CoA + dolichyl arachidonate (30% of activity compared to palmitoyl-CoA); Rattus norvegicus [Tollbom 1988]
- myristoyl-CoA + dolichol -> CoA + dolichyl myristate (40% of activity compared to palmitoyl-CoA); Rattus norvegicus [Tollbom 1988]
- oleoyl-CoA + dolichol -> CoA + dolichyl oleate (40% of activity compared to palmitoyl-CoA); Rattus norvegicus [Tollbom 1988]
- stearoyl-CoA + dolichol -> CoA + dolichyl stearate (40% of activity compared to palmitoyl-CoA); Rattus norvegicus [Tollbom 1988]

Metals and ions:
- KCl and MgCl2 have no influence; Rattus norvegicus [Tollbom 1988]

Activators (+):
- albumin (activates); Rattus norvegicus [Tollbom 1988]
- Triton X-100 (activates at low concentrations by 50%); Rattus norvegicus [Tollbom 1988]

Inhibitors (-):
- beta-octylglycopyranoside (strong, almost complete inactivation at 0.04%); Rattus norvegicus [Tollbom 1988]
- Ca2+ (20 mM, 50-60% inhibition); Rattus norvegicus [Tollbom 1988]
- deoxycholate (strong, almost complete inactivation at 0.04%); Rattus norvegicus [Tollbom 1988]
- Mn2+ (20 mM, 50-60% inhibition); Rattus norvegicus [Tollbom 1988]

Localisation:
- microsome (liver, esterification takes place on cytoplasmic side of membranes of the endoplasmic reticulum and is subsequently distributed to different organelles); Rattus norvegicus [Tollbom 1988]

Source tissue:
- brain (slight activity); Rattus norvegicus [Tollbom 1988]
- heart (slight activity); Rattus norvegicus [Tollbom 1988]
- kidney (slight activity); Rattus norvegicus [Tollbom 1988]
- liver; Rattus norvegicus [Tollbom 1988]
- lung (slight activity); Rattus norvegicus [Tollbom 1988]
- muscle (slight activity); Rattus norvegicus [Tollbom 1988]
- small intestine (slight activity); Rattus norvegicus [Tollbom 1988]
- spleen (slight activity); Rattus norvegicus [Tollbom 1988]
- thymus (slight activity); Rattus norvegicus [Tollbom 1988]

pH optimum:
- 6.4; Rattus norvegicus [Tollbom 1988]

pH range:
- 5-7 (20% of maximal activity at pH 5.0, 40% of maximal activity at pH 7.0); Rattus norvegicus [Tollbom 1988]

Temperature optimum:
- 37 °C (assay at); Rattus norvegicus [Tollbom 1988]

Stability:
- Triton X-100 stabilizes; Rattus norvegicus [Tollbom 1988]

Storage:
- -20°C, microsomes are stable for several months; Rattus norvegicus [Tollbom 1988]
- 4°C, microsomes in 0.25 M sucrose, after 5 days 50% remaining activity; Rattus norvegicus [Tollbom 1988]

Purification:
- partial; Rattus norvegicus [Tollbom 1988]

References:
[Tollbom 1988] Tollbom, Í.; Valtersson, C.; Chojnacki, T.; Dallner, G. Esterification of dolichol in rat liver (1988), J. Biol. Chem., 263, 1347-1352.